Compound: 2-Amino-4,6-dinitrotoluene
KEGG compound C16395

Properties
Formula: C7H7N3O4
Exact mass: 197.0437
Mol weight: 197.1482

Reactions
2-Amino-4,6-dinitrotoluene <=> 2-Amino-4-nitrotoluene (R08033)
2-Hydroxylamino-4,6-dinitrotoluene + NADH + H+ <=> 2-Amino-4,6-dinitrotoluene + NAD+ + H2O (R08043, EC 1.7.1.-)
2-Amino-4,6-dinitrotoluene + 3 NADH + 3 H+ <=> 2,6-Diamino-4-nitrotoluene + 3 NAD+ + 2 H2O (R08044, EC 1.7.1.-)
2-Amino-4,6-dinitrotoluene + 3 NADH + 3 H+ <=> 2,4-Diamino-6-nitrotoluene + 3 NAD+ + 2 H2O (R08045, EC 1.7.1.-)

Pathways
Nitrotoluene degradation (map00633)
Microbial metabolism in diverse environments (map01120)

Cross-references
CAS: 35572-78-2
PubChem: 47205693
ChEBI: 19452
NIKKAJI: J48.076B
